Type: protein
Organism: Homo sapiens

Targets:
[this protein] up-regulates CSF2RA by binding. PMID 9187659, PMID 10572088
[this protein] up-regulates the activity of CSF2RA by binding. PMID 18551128
[this protein] up-regulates CSF2RA/CSF2RB (complex) by binding. PMID 9680354
[this protein] up-regulates CSF3R by binding. PMID 7691413, PMID 16492764
[this protein] increases the expression of HBG2 by transcriptional regulation (indirect). PMID 2479426

Regulator: CSF2
Identifier: P04141
Protein name: Granulocyte-macrophage colony-stimulating factor